Organism: Burkholderia mallei (strain ATCC 23344)

Member: tRNA-cytidine(32) 2-sulfurtransferase, gene ttcA (BMA3381), UniProt Q62EN9, EC 2.8.1.-
  cytidine(32) in tRNA + S-sulfanyl-L-cysteinyl-[cysteine desulfurase] + AH2 + ATP => 2-thiocytidine(32) in tRNA + L-cysteinyl-[cysteine desulfurase] + A + AMP + diphosphate + H(+) [RHEA:57048]
  Cofactors: Mg(2+), [4Fe-4S] cluster
  Location: Cytoplasm
  Function: Catalyzes the ATP-dependent 2-thiolation of cytidine in position 32 of tRNA, to form 2-thiocytidine (s(2)C32). The sulfur atoms are provided by the cysteine/cysteine desulfurase (IscS) system.
  Evidence for the pathway: by sequence model

Pathway: tRNA modification in Burkholderia mallei (strain ATCC 23344).
